Valine, leucine and isoleucine biosynthesis in Ogataea polymorpha
Subsystem of hanpo-GEM, a genome-scale metabolic model of Ogataea polymorpha. It holds 20 reactions and 10 genes.

1. 2-oxo-4-methyl-3-carboxypentanoate decarboxylation, EC 2.6.1.42
   (2S)-2-isopropyl-3-oxosuccinate + H+ → 4-methyl-2-oxopentanoate + CO2  (mitochondrion)
   Genes: Hanpo2_15169
   KEGG R01652

2. leucine transaminase, EC 2.6.1.42
   2-oxoglutarate + L-leucine ⇌ 4-methyl-2-oxopentanoate + L-glutamate  (mitochondrion)
   Genes: Hanpo2_15169
   Evidence: PMID 8798704
   KEGG R01090

3. isoleucine transaminase, EC 2.6.1.42
   2-oxoglutarate + L-isoleucine ⇌ (S)-3-methyl-2-oxopentanoate + L-glutamate  (mitochondrion)
   Genes: Hanpo2_15169
   Evidence: PMID 8798704
   KEGG R02199

4. valine transaminase, mitochondiral, EC 2.6.1.42
   2-oxoglutarate + L-valine ⇌ 3-methyl-2-oxobutanoate + L-glutamate  (mitochondrion)
   Genes: Hanpo2_15169
   Evidence: PMID 9748245
   KEGG R01214

5. 2-isopropylmalate synthase, EC 2.3.3.13
   3-methyl-2-oxobutanoate + acetyl-CoA + H2O → 2-isopropylmalate + CoA + H+  (mitochondrion)
   Genes: Hanpo2_17174 or Hanpo2_95776
   Evidence: PMID 6090272
   KEGG R01213

6. 3-isopropylmalate dehydratase, EC 4.2.1.33
   (2R,3S)-3-isopropylmalate ⇌ 2-isopropylmaleic acid + H2O  (cytoplasm)
   Genes: Hanpo2_81353
   Evidence: PMID 3071717
   KEGG R04001

7. 2-isopropylmalate hydratase, EC 4.2.1.33
   2-isopropylmaleic acid + H2O ⇌ 2-isopropylmalate  (cytoplasm)
   Genes: Hanpo2_81353
   Evidence: PMID 3071717
   KEGG R03968

8. 3-isopropylmalate dehydrogenase, EC 1.1.1.85
   (2R,3S)-3-isopropylmalate + NAD → (2S)-2-isopropyl-3-oxosuccinate + H+ + NADH  (cytoplasm)
   Genes: Hanpo2_17429
   Evidence: PMID 6297759
   KEGG R04426

9. 2-oxo-4-methyl-3-carboxypentanoate decarboxylation, EC 2.6.1.42
   (2S)-2-isopropyl-3-oxosuccinate + H+ → 4-methyl-2-oxopentanoate + CO2  (cytoplasm)
   Genes: Hanpo2_15169
   KEGG R01652

10. leucine transaminase, EC 2.6.1.42
   2-oxoglutarate + L-leucine ⇌ 4-methyl-2-oxopentanoate + L-glutamate  (cytoplasm)
   Genes: Hanpo2_15169
   Evidence: PMID 9748245
   KEGG R01090

11. isoleucine transaminase, EC 2.6.1.42
   2-oxoglutarate + L-isoleucine ⇌ (S)-3-methyl-2-oxopentanoate + L-glutamate  (cytoplasm)
   Genes: Hanpo2_15169
   Evidence: PMID 8798704
   KEGG R02199

12. valine transaminase, EC 2.6.1.42
   2-oxoglutarate + L-valine ⇌ 3-methyl-2-oxobutanoate + L-glutamate  (cytoplasm)
   Genes: Hanpo2_15169
   Evidence: PMID 9748245
   KEGG R01214

13. 2-isopropylmalate synthase, EC 2.3.3.13
   3-methyl-2-oxobutanoate + acetyl-CoA + H2O → 2-isopropylmalate + CoA + H+  (cytoplasm)
   Genes: Hanpo2_17174 or Hanpo2_95776
   Evidence: PMID 6090272
   KEGG R01213

14. acetolactate synthase, EC 2.2.1.6
   H+ + 2 pyruvate → 2-acetyllactic acid + CO2  (mitochondrion)
   Genes: (Hanpo2_15610 and Hanpo2_15448) or Hanpo2_15448
   Evidence: PMID 8972574
   KEGG R00006

15. acetohydroxy acid isomeroreductase, EC 1.1.1.86
   2-acetyllactic acid + H+ + NADPH → (R)-2,3-dihydroxy-3-methylbutanoate + NADP(+)  (mitochondrion)
   Genes: Hanpo2_44799
   Evidence: PMID 8972574

16. dihydroxy-acid dehydratase (2,3-dihydroxy-3-methylbutanoate), EC 4.2.1.9
   (R)-2,3-dihydroxy-3-methylbutanoate → 3-methyl-2-oxobutanoate + H2O  (mitochondrion)
   Genes: Hanpo2_103051
   Evidence: PMID 14576278
   KEGG R04441

17. L-threonine deaminase, EC 4.3.1.19
   L-threonine → 2-oxobutanoate + ammonium  (mitochondrion)
   Genes: Hanpo2_15860
   Evidence: PMID 3289762

18. 2-aceto-2-hydroxybutanoate synthase, EC 2.2.1.6
   2-oxobutanoate + H+ + pyruvate → (S)-2-acetyl-2-hydroxybutanoate + CO2  (mitochondrion)
   Genes: (Hanpo2_15610 and Hanpo2_15448) or Hanpo2_15448
   Evidence: PMID 8972574
   KEGG R08648

19. ketol-acid reductoisomerase (2-aceto-2-hydroxybutanoate), EC 1.1.1.86
   (S)-2-acetyl-2-hydroxybutanoate + H+ + NADPH → (2R,3R)-2,3-dihydroxy-3-methylpentanoate + NADP(+)  (mitochondrion)
   Genes: Hanpo2_44799
   Evidence: PMID 3027658

20. dihydroxy-acid dehydratase (2,3-dihydroxy-3-methylpentanoate), EC 4.2.1.9
   (2R,3R)-2,3-dihydroxy-3-methylpentanoate → (S)-3-methyl-2-oxopentanoate + H2O  (mitochondrion)
   Genes: Hanpo2_103051
   Evidence: PMID 14576278
   KEGG R05070

Genes: Hanpo2_15610, Hanpo2_15448, Hanpo2_81353, Hanpo2_17174, Hanpo2_95776, Hanpo2_15169, Hanpo2_17429, Hanpo2_44799, Hanpo2_103051, Hanpo2_15860